Pathway figure: Signaling pathway regulation of autophagy by several factors
Paper: The role of autophagy in the placenta as a regulator of cell death. Jin-Sung Gong, et al. Clin Exp Reprod Med. 2014 Sep;41(3):97-107. PMC4192457, F2
Text mining of the figure suggests these Homo sapiens genes: MTOR, ULK1, ATG13, BNIP3, UVRAG, ATG14

Caption: Signaling pathway regulation of autophagy by several factors. Autophagy is activated by the MAPK/ERK pathway and the PI3K/AKT pathway. In particular, the mTOR complex is mainly activated by the MAPK/ERK pathway; however, it is inactivated by the accumulation of rapamycin or ROS. During the initiation step, autophagy is triggered by the phosphorylation of the ULK1 kinase complex, which consists of ULK1, Atg3, and Atg17 and is activated by stress signals from the mTOR complex 1 in damaged or dysfunctional cells. The activated mTOR complex phosphorylates ULK1 and Atg13, which represses the ULK1 complex. However, the inactivated mTOR complex dephosphorylates ULK1, which results in self-phosphorylation and activation of the FIP200-Atg13-ULK1 complex, which acts as a node for integrating incoming autophagy signals into autophagosome formation. The activation of the Vps34 complex plays a role in the formation of the isolation membrane and the subsequent nucleation. Therefore, the signaling of autophagy is regulated by ROS or rapamycin, the AMP/ATP ratio, hypoxia, 3-MA, and the combination of Rubicon with the PI3K complex type 3 [,]. ROS, reactive oxygen species; PI3K, phosphatidylinositol-4,5-bisphosphate 3-kinase; AKT, protein-serine/threonine kinase; MAPK, mitogen-activated protein kinases; ERK, extracellular signal-regulated kinases; mTOR, mammalian target of rapamycin; AMPK, 5' adenosine monophosphate-activated protein kinase; BNIP3, BCL2/adenovirus E1B 19 kDa protein-interacting protein 3; AMP, 5' adenosine monophosphate-activated protein; APT, adenosine 5'-triphosphate; 3-MA, 3-methyladenine; UVRAG, UV irradiation resistance-associated gene; ULK1, UNC-51-like kinase 1; FIP200, family interacting protein of 200 kD.
